Leukocyte-intrinsic Hippo pathway functions
Organism: Homo sapiens. WikiPathways WP4542.
Classified as: cancer; T cell; leukocyte; Hippo signaling pathway; immune response pathway

The Hippo signaling pathway can regulate T lymphocyte proliferation and survival, giving rise to implications for cancer and immunology.

Solid lines: direct interactions
Dotted lines: indirect (or not fully delineated) mechanisms

Interactions:
- (MST1, MST2 (STK3), RAP (RASSF5), RAPL (RASSF5), Rac1, SKAP (KNSTRN), ADAP (FYB1), LFA-1 (ITGAL)) -> LFA-1 (ITGAL) [leukocyte] (dashed line)
- LFA-1 (ITGAL) [intracellular vesicle] -> LFA-1 (ITGAL) [leukocyte] (dashed line)
- (MST1 {P}, MST2 (STK3) {P}, SAV1 {P}) -> LFA-1 (ITGAL) [leukocyte] (dashed line)
- (MST1 {P}, MST2 (STK3) {P}, SAV1 {P}) -> (MOB1 (MOB1A) {P}, NDR1 (NDRG1) {P}, NDR2 (STK38L) {P}) (dashed line)
- (MST1 {P}, MST2 (STK3) {P}, SAV1 {P}) -> (LATS1 {P}, LATS2 {P}, MOB1 (MOB1A) {P})
- (MOB1 (MOB1A) {P}, NDR1 (NDRG1) {P}, NDR2 (STK38L) {P}) -> (Kindlin-3 (FERMT3), LFA-1 (ITGAL)) (dashed line)
- (LATS1 {P}, LATS2 {P}, MOB1 (MOB1A) {P}) -> LFA-1 (ITGAL) [leukocyte] (dashed line)
- (LATS1 {P}, LATS2 {P}, MOB1 (MOB1A) {P}) -| (YAP (YAP1) {P}, YWHAQ {P}, TAZ (WWTR1) {P})
- (YAP (YAP1) {P}, YWHAQ {P}, TAZ (WWTR1) {P}) -> (YAP1, TAZ (WWTR1), TEAD1, TEAD2, TEAD3, TEAD4) (dashed line)
- (YAP1, TAZ (WWTR1), TEAD1, TEAD2, TEAD3, TEAD4) -> Immune-related genes [nucleus]
- (YAP1, TAZ (WWTR1), TEAD1, TEAD2, TEAD3, TEAD4) -| Blimp1 (PRDM1) [nucleus] (dashed line)
- FOXP3 [nucleus] -> T.reg Phenotype [nucleus]

Also drawn, without a connecting line: RAB13 [intracellular vesicle]; MST1 [intracellular vesicle]; MST2 (STK3) [intracellular vesicle]; Kindlin-3 (FERMT3) [leukocyte]; LFA-1 (ITGAL) [leukocyte]

Genes and proteins (35): YAP1, YWHAQ, WWTR1, LATS1, LATS2, MOB1A, MST1, STK3, SAV1, NDRG1, STK38L, FOXO6, FOXO4, FOXO1, FOXO3, FOXP3, TEAD1, RASSF5, RAC1, FERMT3, KNSTRN, FYB1, RAB13, PRDM1, RAP1A, RHOA, CCR7, CD19, MIR21, LPL, MAPK14, ITGAL, TEAD2, TEAD3, TEAD4

Linked pathways: Lymphocyte motility, migration, thymic egress
Diagram labels: Intracellular vesicle; Leukocyte; Nucleus
References:
- Taha Z et al. (2018) The Hippo Pathway: Immunity and Cancer. Cancers (Basel). PMID 29597279